Type: complex
Organism: Homo sapiens

Curated causal relations that act on it:
RRAGB (Ras-related GTP-binding protein B) is a component of [this complex].
  Evidence (PMID 20381137; Homo sapiens): Mammals express four Rag proteins—RagA, RagB, RagC, and RagD—that form heterodimers consisting of RagA or RagB with RagC or RagD. RagA and RagB, like RagC and RagD, are highly similar to each other and are functionally redundant

RRAGC (Ras-related GTP-binding protein C) is a component of [this complex].
  Evidence (PMID 20381137; Homo sapiens): Mammals express four Rag proteins—RagA, RagB, RagC, and RagD—that form heterodimers consisting of RagA or RagB with RagC or RagD. RagA and RagB, like RagC and RagD, are highly similar to each other and are functionally redundant

Regulated entity: RAGBC
Identifier: SIGNOR-C115
Members: RRAGB, RRAGC